Organism: Homo sapiens
Type: enzyme
EC: 2.6.1.16
General function: Involved in metabolic process
Specific function: Controls the flux of glucose into the hexosamine pathway. Most likely involved in regulating the availability of precursors for N- and O-linked glycosylation of proteins.
Domains: GATase_2 (PF00310), SIS (PF01380)

Reactions
reaction R00768 (experimental data)

Pathways
Alanine, aspartate and glutamate metabolism (map00250); Amino sugar and nucleotide sugar metabolism (map00520); UDP-N-acetyl-alpha-D-glucosamine biosynthesis

Associated metabolites
L-Glutamic acid; L-Glutamine (PMID 17139284, 17016423, 15133036, 15181156, 11679416); Glucosamine 6-phosphate; Famotidine; Fructose 6-phosphate

Gene Ontology
Biological process: UDP-N-acetylglucosamine biosynthetic process; energy reserve metabolic process; dolichol-linked oligosaccharide biosynthetic process; post-translational protein modification; protein N-linked glycosylation via asparagine; glutamine metabolic process; carbohydrate biosynthetic process; fructose 6-phosphate metabolic process
Cellular component: cytosol
Component: cytoplasm; intracellular part; cell part
Function: catalytic activity; transferase activity, transferring nitrogenous groups; transferase activity; carbohydrate binding; sugar binding; transaminase activity; binding; glutamine-fructose-6-phosphate transaminase (isomerizing) activity
Molecular function: carbohydrate binding; glutamine-fructose-6-phosphate transaminase (isomerizing) activity
Process: metabolic process; carbohydrate biosynthetic process; primary metabolic process; carbohydrate metabolic process

References
PMID 15489334, PMID 17081983, PMID 10198162

Protein: Glutamine--fructose-6-phosphate aminotransferase [isomerizing] 2 (gene GFPT2, UniProt O94808, HMDBP00214, locus 5q34-q35); also called D-fructose-6-phosphate amidotransferase 2, GFAT 2, GFAT2, Glutamine:fructose 6 phosphate amidotransferase 2, Hexosephosphate aminotransferase 2, Glutamine:fructose-6-phosphate amidotransferase 2